ModelSEED biochemistry: compounds

(R)-N(6)-(S(8)-acetyldihydrolipoyl)-L-lysyl-[protein] (cpd42010): reaction: Acetyl-CoA + (R)-N(6)-dihydrolipoyl-L-lysyl-[protein] <=> CoA + (R)-N(6)-(S(8)-acetyldihydrolipoyl)-L-lysyl-[protein] (rxn49113)
(R)-N(6)-lipoyl-L-lysyl-[dihydrolipoyllysine-residue acetyltransferase] (cpd42011): reaction: Pyruvate + H+ + (R)-N(6)-lipoyl-L-lysyl-[dihydrolipoyllysine-residue acetyltransferase] <=> CO2 + (R)-N(6)-(S(8)-acetyldihydrolipoyl)-L-lysyl-[dihydrolipoyllysine-residue acetyltransferase] (rxn49262)
(R)-N(6)-(S(8)-acetyldihydrolipoyl)-L-lysyl-[dihydrolipoyllysine-residue acetyltransferase] (cpd42012): reaction: Pyruvate + H+ + (R)-N(6)-lipoyl-L-lysyl-[dihydrolipoyllysine-residue acetyltransferase] <=> CO2 + (R)-N(6)-(S(8)-acetyldihydrolipoyl)-L-lysyl-[dihydrolipoyllysine-residue acetyltransferase] (rxn49262)
(R)-N(6)-(S(8)-succinyldihydrolipoyl)-L-lysyl-[dihydrolipoyllysine-residue succinyltransferase] (cpd42014): reaction: 2-Oxoglutarate + H+ + (R)-N(6)-lipoyl-L-lysyl-[dihydrolipoyllysine-residue succinyltransferase] <=> CO2 + (R)-N(6)-(S(8)-succinyldihydrolipoyl)-L-lysyl-[dihydrolipoyllysine-residue succinyltransferase] (rxn48738)
2-methyladenosine(37) in tRNA (cpd42015): reaction: 2 S-Adenosyl-L-methionine + 2 reduced [2Fe-2S]-[ferredoxin] + adenosine(37) in tRNA <=> S-Adenosyl-homocysteine + L-Methionine + 5'-Deoxyadenosine + 2 oxidized [2Fe-2S]-[ferredoxin] + 2-methyladenosine(37) in tRNA (rxn51708)
(R)-N(6)-lipoyl-L-lysyl-[dihydrolipoyllysine-residue (2-methylpropanoyl)transferase] (cpd42016): reaction: H+ + 3-Methyl-2-oxobutanoate + (R)-N(6)-lipoyl-L-lysyl-[dihydrolipoyllysine-residue (2-methylpropanoyl)transferase] <=> CO2 + (R)-N(6)-(S(8)-2-methylpropanoyldihydrolipoyl)-L-lysyl-[dihydrolipoyllysine-residue (2-methylpropanoyl)transferase] (rxn48835)
(R)-N(6)-(S(8)-2-methylpropanoyldihydrolipoyl)-L-lysyl-[dihydrolipoyllysine-residue (2-methylpropanoyl)transferase] (cpd42017): reaction: H+ + 3-Methyl-2-oxobutanoate + (R)-N(6)-lipoyl-L-lysyl-[dihydrolipoyllysine-residue (2-methylpropanoyl)transferase] <=> CO2 + (R)-N(6)-(S(8)-2-methylpropanoyldihydrolipoyl)-L-lysyl-[dihydrolipoyllysine-residue (2-methylpropanoyl)transferase] (rxn48835)
(R)-N(6)-(S(8)-aminomethyldihydrolipoyl)-L-lysyl-[protein] (cpd42018): reaction: Tetrahydrofolate + (R)-N(6)-(S(8)-aminomethyldihydrolipoyl)-L-lysyl-[protein] <=> NH3 + 5-10-Methylenetetrahydrofolate + (R)-N(6)-dihydrolipoyl-L-lysyl-[protein] (rxn49110)
(R)-N(6)-(S(8)-aminomethyldihydrolipoyl)-L-lysyl-[glycine-cleavage complex H protein] (cpd42020): reaction: Glycine + H+ + (R)-N(6)-lipoyl-L-lysyl-[glycine-cleavage complex H protein] <=> CO2 + (R)-N(6)-(S(8)-aminomethyldihydrolipoyl)-L-lysyl-[glycine-cleavage complex H protein] (rxn49613)
(R)-N(6)-(S(8)-2-methylpropanoyldihydrolipoyl)-L-lysyl-[protein] (cpd42021): reaction: Isobutyryl-CoA + (R)-N(6)-dihydrolipoyl-L-lysyl-[protein] <=> CoA + (R)-N(6)-(S(8)-2-methylpropanoyldihydrolipoyl)-L-lysyl-[protein] (rxn49233)
N(6)-octanoyl-L-lysyl-[lipoyl-carrier protein] (cpd42025): reaction: L-lysyl-[lipoyl-carrier protein] + N(6)-octanoyl-L-lysyl-[glycine-cleavage complex H protein] <=> L-lysyl-[glycine-cleavage complex H protein] + N(6)-octanoyl-L-lysyl-[lipoyl-carrier protein] (rxn49337)
N(6)-octanoyl-L-lysyl-[glycine-cleavage complex H protein] (cpd42026): reaction: L-lysyl-[lipoyl-carrier protein] + N(6)-octanoyl-L-lysyl-[glycine-cleavage complex H protein] <=> L-lysyl-[glycine-cleavage complex H protein] + N(6)-octanoyl-L-lysyl-[lipoyl-carrier protein] (rxn49337)
(R)-N(6)-dihydrolipoyl-L-lysyl-[2-oxoglutarate dehydrogenase complex component E2] (cpd42031): reaction: Succinyl-CoA + (R)-N(6)-dihydrolipoyl-L-lysyl-[2-oxoglutarate dehydrogenase complex component E2] <=> CoA + (R)-N(6)-(S(8)-succinyldihydrolipoyl)-L-lysyl-[2-oxoglutarate dehydrogenase complex component E2] (rxn48966)
(R)-N(6)-(S(8)-succinyldihydrolipoyl)-L-lysyl-[2-oxoglutarate dehydrogenase complex component E2] (cpd42032): reaction: Succinyl-CoA + (R)-N(6)-dihydrolipoyl-L-lysyl-[2-oxoglutarate dehydrogenase complex component E2] <=> CoA + (R)-N(6)-(S(8)-succinyldihydrolipoyl)-L-lysyl-[2-oxoglutarate dehydrogenase complex component E2] (rxn48966)
L-citrullyl-[protein] (cpd42033): reaction: H2O + L-Arginyl-protein <=> NH3 + L-citrullyl-[protein] (rxn49187)
L-seryl-[isocitrate dehydrogenase] (cpd42034): reaction: ATP + L-seryl-[isocitrate dehydrogenase] <=> ADP + H+ + O-phospho-L-seryl-[isocitrate dehydrogenase] (rxn51746)
O-phospho-L-seryl-[isocitrate dehydrogenase] (cpd42035): reaction: ATP + L-seryl-[isocitrate dehydrogenase] <=> ADP + H+ + O-phospho-L-seryl-[isocitrate dehydrogenase] (rxn51746)
3R-hydroxyeicosanoyl-[ACP] (cpd42036): reaction: NADPH + H+ + 3-oxoeicosanoyl-[ACP] <=> NADP + 3R-hydroxyeicosanoyl-[ACP] (rxn51756)
2-agmatinylcytidine(34) in tRNA(Ile2) (cpd42039): reaction: H2O + ATP + Agmatine + cytidine(34) in tRNA(Ile2) <=> 2 Phosphate + AMP + 2 H+ + 2-agmatinylcytidine(34) in tRNA(Ile2) (rxn51758)
uridine(341) in tmRNA (cpd42040): reaction: S-Adenosyl-L-methionine + uridine(341) in tmRNA <=> S-Adenosyl-homocysteine + H+ + 5-methyluridine(341) in tmRNA (rxn51759)
5-methyluridine(341) in tmRNA (cpd42041): reaction: S-Adenosyl-L-methionine + uridine(341) in tmRNA <=> S-Adenosyl-homocysteine + H+ + 5-methyluridine(341) in tmRNA (rxn51759)
an N-terminal L-phenylalanyl-L-alpha-aminoacyl-[protein] (cpd42043): reaction: L-Phenylalanyl-tRNA(Phe) + an N-terminal L-alpha-aminoacyl-[protein] <=> tRNA(Phe) + an N-terminal L-phenylalanyl-L-alpha-aminoacyl-[protein] (rxn51761)
N-terminal L-arginyl-L-amino acid-[protein] (cpd42044): reaction: L-Arginyl-tRNA + an N-terminal L-alpha-aminoacyl-[protein] <=> H+ + tRNA(Arg) + N-terminal L-arginyl-L-amino acid-[protein] (rxn48605)
N-terminal N-formyl-L-methionyl-[peptide] (cpd42045): reaction: H2O + N-terminal N-formyl-L-methionyl-[peptide] <=> Formate + N-terminal L-methionyl-[peptide] (rxn49623)
N-terminal L-methionyl-[peptide] (cpd42046): reaction: H2O + N-terminal N-formyl-L-methionyl-[peptide] <=> Formate + N-terminal L-methionyl-[peptide] (rxn49623)
adenosine(2030) in 23S rRNA (cpd42052): reaction: S-Adenosyl-L-methionine + adenosine(2030) in 23S rRNA <=> S-Adenosyl-homocysteine + H+ + N(6)-methyladenosine(2030) in 23S rRNA (rxn51783)
N(6)-methyladenosine(2030) in 23S rRNA (cpd42053): reaction: S-Adenosyl-L-methionine + adenosine(2030) in 23S rRNA <=> S-Adenosyl-homocysteine + H+ + N(6)-methyladenosine(2030) in 23S rRNA (rxn51783)
lysidine(34) in tRNA(Ile2) (cpd42054): reaction: ATP + L-Lysine + cytidine(34) in tRNA(Ile2) <=> PPi + AMP + H+ + lysidine(34) in tRNA(Ile2) (rxn51784)
N-terminal L-alanyl-[ribosomal protein uS5] (cpd42055): reaction: Acetyl-CoA + N-terminal L-alanyl-[ribosomal protein uS5] <=> CoA + H+ + N-terminal N(alpha)-acetyl-L-alanyl-[ribosomal protein uS5] (rxn51786)
N-terminal N(alpha)-acetyl-L-alanyl-[ribosomal protein uS5] (cpd42056): reaction: Acetyl-CoA + N-terminal L-alanyl-[ribosomal protein uS5] <=> CoA + H+ + N-terminal N(alpha)-acetyl-L-alanyl-[ribosomal protein uS5] (rxn51786)
N-terminal L-alanyl-[ribosomal protein bS18] (cpd42057): reaction: Acetyl-CoA + N-terminal L-alanyl-[ribosomal protein bS18] <=> CoA + H+ + N-terminal N(alpha)-acetyl-L-alanyl-[ribosomal protein bS18] (rxn51787)
N-terminal N(alpha)-acetyl-L-alanyl-[ribosomal protein bS18] (cpd42058): reaction: Acetyl-CoA + N-terminal L-alanyl-[ribosomal protein bS18] <=> CoA + H+ + N-terminal N(alpha)-acetyl-L-alanyl-[ribosomal protein bS18] (rxn51787)
N-terminal L-seryl-[ribosomal protein bL12] (cpd42059): reaction: Acetyl-CoA + N-terminal L-seryl-[ribosomal protein bL12] <=> CoA + H+ + N-terminal N(alpha)-acetyl-L-seryl-[ribosomal protein bL12] (rxn51788)
N-terminal N(alpha)-acetyl-L-seryl-[ribosomal protein bL12] (cpd42060): reaction: Acetyl-CoA + N-terminal L-seryl-[ribosomal protein bL12] <=> CoA + H+ + N-terminal N(alpha)-acetyl-L-seryl-[ribosomal protein bL12] (rxn51788)
N(5)-alkyl-L-glutaminyl-[protein] (cpd42061): reaction: Aralkylamine + L-glutaminyl-[protein] <=> NH3 + N(5)-alkyl-L-glutaminyl-[protein] (rxn51789)
N(2)-methylguanosine(2069) in 23S rRNA (cpd42063): reaction: S-Adenosyl-L-methionine + guanosine(2069) in 23S rRNA <=> S-Adenosyl-homocysteine + H+ + N(2)-methylguanosine(2069) in 23S rRNA (rxn51790)
guanosine(2069) in 23S rRNA (cpd42064): reaction: S-Adenosyl-L-methionine + guanosine(2069) in 23S rRNA <=> S-Adenosyl-homocysteine + H+ + N(2)-methylguanosine(2069) in 23S rRNA (rxn51790)
adenosine(2142) in 25S rRNA (cpd42065): reaction: S-Adenosyl-L-methionine + adenosine(2142) in 25S rRNA <=> S-Adenosyl-homocysteine + H+ + N(1)-methyladenosine(2142) in 25S rRNA (rxn51793)
N(1)-methyladenosine(2142) in 25S rRNA (cpd42066): reaction: S-Adenosyl-L-methionine + adenosine(2142) in 25S rRNA <=> S-Adenosyl-homocysteine + H+ + N(1)-methyladenosine(2142) in 25S rRNA (rxn51793)
adenosine(645) in 25S rRNA (cpd42069): reaction: S-Adenosyl-L-methionine + adenosine(645) in 25S rRNA <=> S-Adenosyl-homocysteine + H+ + N(1)-methyladenosine(645) in 25S rRNA (rxn51795)
N(1)-methyladenosine(645) in 25S rRNA (cpd42070): reaction: S-Adenosyl-L-methionine + adenosine(645) in 25S rRNA <=> S-Adenosyl-homocysteine + H+ + N(1)-methyladenosine(645) in 25S rRNA (rxn51795)
[protein]-peptidylproline (omega=0) (cpd42076): reaction: [protein]-peptidylproline (omega=180) <=> [protein]-peptidylproline (omega=0) (rxn49045)
[protein]-peptidylproline (omega=180) (cpd42077): reaction: [protein]-peptidylproline (omega=180) <=> [protein]-peptidylproline (omega=0) (rxn49045)
L-seryl-[receptor-protein] (cpd42081): reaction: ATP + L-seryl-[receptor-protein] <=> ADP + H+ + O-phospho-L-seryl-[receptor-protein] (rxn49216)
O-phospho-L-seryl-[receptor-protein] (cpd42082): reaction: ATP + L-seryl-[receptor-protein] <=> ADP + H+ + O-phospho-L-seryl-[receptor-protein] (rxn49216)
L-threonyl-[receptor-protein] (cpd42083): reaction: ATP + L-threonyl-[receptor-protein] <=> ADP + H+ + O-phospho-L-threonyl-[receptor-protein] (rxn51985)
O-phospho-L-threonyl-[receptor-protein] (cpd42084): reaction: ATP + L-threonyl-[receptor-protein] <=> ADP + H+ + O-phospho-L-threonyl-[receptor-protein] (rxn51985)
FMN-L-threonyl-[protein] (cpd42087): reaction: FAD + L-threonyl-[protein] <=> AMP + H+ + FMN-L-threonyl-[protein] (rxn50553)
L-glutaminyl-[ribosomal protein uL3] (cpd42088): reaction: S-Adenosyl-L-methionine + L-glutaminyl-[ribosomal protein uL3] <=> S-Adenosyl-homocysteine + H+ + N(5)-methyl-L-glutaminyl-[ribosomal protein uL3] (rxn52005)
N(5)-methyl-L-glutaminyl-[ribosomal protein uL3] (cpd42089): reaction: S-Adenosyl-L-methionine + L-glutaminyl-[ribosomal protein uL3] <=> S-Adenosyl-homocysteine + H+ + N(5)-methyl-L-glutaminyl-[ribosomal protein uL3] (rxn52005)
4-carboxy-L-glutamyl-[protein] (cpd42092): reaction: H2O + H+ + Vitamin K1 oxide + 4-carboxy-L-glutamyl-[protein] <=> O2 + CO2 + Phytonadiol + L-glutamyl-[protein] (rxn52031)
Fe(III)-[cytochrome c550] (cpd42101): reaction: H2O + an aliphatic amine + 2 Fe(III)-[cytochrome c550] <=> NH3 + 2 H+ + an_aldehyde + 2 Fe(II)-[cytochrome c550] (rxn49441)
Fe(II)-[cytochrome c550] (cpd42102): reaction: H2O + an aliphatic amine + 2 Fe(III)-[cytochrome c550] <=> NH3 + 2 H+ + an_aldehyde + 2 Fe(II)-[cytochrome c550] (rxn49441)
apo-L-cysteinyl(84)-[C-phycocyanin beta-subunit] (cpd42103): reaction: phycocyanobilin-L-cysteinyl(84)-[C-phycocyanin beta-subunit] <=> (2R,3E)-phycocyanobilin + apo-L-cysteinyl(84)-[C-phycocyanin beta-subunit] (rxn52094)
apo-L-cysteinyl(84)-[allophycocyanin alpha-subunit] (cpd42104): reaction: phycocyanobilin-L-cysteinyl(84)-[allophycocyanin alpha-subunit] <=> (2R,3E)-phycocyanobilin + apo-L-cysteinyl(84)-[allophycocyanin alpha-subunit] (rxn52096)
apo-L-cysteinyl(84)-[phycoerythrocyanin beta-subunit] (cpd42105): reaction: phycocyanobilin-L-cysteinyl(84)-[phycoerythrocyanin beta-subunit] <=> (2R,3E)-phycocyanobilin + apo-L-cysteinyl(84)-[phycoerythrocyanin beta-subunit] (rxn52095)